MNXR202969: reaction in the MetaNetX namespace

Reaction: L-histidine + glycocholate = L-histidocholate + glycine
Mass and charge balanced.
Compounds:
- L-histidine (MNXM1107769; chebi:57595), C6H9N3O2, charge 0, SMILES [NH3+][C@@H](CC1=CNC=N1)C(=O)[O-]
- glycocholate (MNXM1371202; chebi:29746), C26H42NO6, charge -1, SMILES C[C@H](CCC(=O)NCC(=O)[O-])[C@H]1CC[C@H]2[C@@H]3[C@H](O)C[C@@H]4C[C@H](O)CC[C@]4(C)[C@H]3C[C@H](O)[C@]12C
- L-histidocholate (MNXM1410631; chebi:229712), C30H46N3O6, charge -1, SMILES C[C@H](CCC(=O)N[C@@H](CC1=CNC=N1)C(=O)[O-])[C@H]1CC[C@H]2[C@@H]3[C@H](O)C[C@@H]4C[C@H](O)CC[C@]4(C)[C@H]3C[C@H](O)[C@]12C
- glycine (MNXM29; chebi:57305), C2H5NO2, charge 0, SMILES [NH3+]CC(=O)[O-]

The same reaction in each source database:
- Rhea 79107: glycocholate + L-histidine = L-histidocholate + glycine
